Organism: Homo sapiens

Complexes listed under this subunit:
- [this subunit] x2 [PDB; PDB:6gl3]
- ACBD3, [this subunit] [PDB; PDB:2n73]
- RAB11FIP3 x12, RAB11A x12, [this subunit] x12 [PDB; PDB:4d0m]
- RAB11A x3, [this subunit] x3 [PDB; PDB:8vof, PDB:5c46, PDB:5fbr, PDB:5fbl, PDB:5fbq, PDB:4d0l, PDB:5euq, PDB:5c4g]

Subunit: PI4KB